Text mining of the figure suggests these Homo sapiens genes: F3, TFPI, F10, F2, F12, VWF, CPB2, PC, A2M, PLG, FH, C3, CS, CD59, CR2

Caption: Kyoto Encyclopedia of Genes and Genomes (KEGG) pathway analysis. Complement and coagulation cascade (p-adj. Bonferroni = 1.0 × 10−13) were the two main signaling pathways involved in bipolar disorder biological processes. Grey squares represent differentially expressed proteins found by three or more authors. A2M forms a complex with PCI, alpha a1AT, alpha 2AP. This complex of proteins inhibits PC. Furthermore, alpha2AP and A2M complex inhibits plasmin activity. C3 is part of the alternative pathway and integrates this pathway with classical and lectin pathways. This figure can be visualized in more details here (https://www.kegg.jp/kegg-bin/highlight_pathway?scale=1.0&map=map04610&keyword= coagulation). A2M, alpha-2-macroglobulin; PCI, protein C inhibitor; a1AT, alpha-1-antitrypsin; α2AP, alpha-2-antiplasmin; C3, third component of complement.
Paper: Potential Candidates for Biomarkers in Bipolar Disorder: A Proteomic Approach through Systems Biology. Paola Rampelotto Ziani, et al. Clin Psychopharmacol Neurosci. 2022 May 31;20(2):211-227. PMC9048014, F5
Pathway figure: Candidates for Biomarkers in Bipolar Disorder: A Proteomic Approach through Systems Biology
